RPS2 (Homo sapiens): relations recorded in Comparative Toxicogenomics Database
Gene-to-gene relations here were derived automatically, often by joining two papers through a shared chemical. They need not mean that one gene acts on the other.

RPS2 has its expression controlled by FGF2 [PMID 37664457]; INS [PMID 28628672].
RPS2 has its state changed by AQP7 [PMID 11972053, 32406909]; AQP9 [PMID 11972053, 19341753, 32406909]; AS3MT [PMID 28537708, 32406909]; ATOX1 [PMID 15359738, 32278528]; ATP7A [PMID 11350187, 14985339, 15359738, 15467011, 15923132, 21336677 and 5 more]; ATP7B [PMID 15359738, 16549536, 24368744, 24522273, 32278528]; CLDN3 [PMID 15359738, 23053666]; CLDN4 [PMID 15359738, 23053666]; CTSL [PMID 23968587, 32406909]; GSTO1 [PMID 16930657, 32406909]; MTHFR [PMID 15359738, 24583748]; OGA; PNP [PMID 12928150, 19248796, 32406909]; SCO1 [PMID 15359738, 21563821]; SCO2 [PMID 15359738, 21563821, 23345593]; SELENBP1 [PMID 15359738, 23720494]; SLC31A1 [PMID 15359738, 25594011, 32278528]; SLC31A2 [PMID 15359738, 24522273]; SLCO1B1 [PMID 16479312, 32406909]; SMIM1 [PMID 15359738, 23720494].
RPS2 is affected by (-)-epigallocatechin 3-gallate [PMID 31195006]; 2,2',4,4'-Tetrabromodiphenyl ether [PMID 31675489]; 3-isobutyl-1-methyl-7H-xanthine [PMID 28628672]; 4,4'-sulfonyldiphenol [PMID 34186270]; Bisphenol B [PMID 34186270]; CD437 [PMID 12958071]; Copper; Delta(9)-tetrahydrocannabinol [PMID 18454173]; FR900359 [PMID 37730182]; Lactic Acid [PMID 30851411]; acrolein [PMID 32699268, 32845096]; all-trans-retinoic acid [PMID 15498508]; alpha-pinene [PMID 32699268]; antimycin A [PMID 33512557]; aristolochic acid A [PMID 33212167]; arsenite(3-) [PMID 32406909]; azoxystrobin [PMID 33512557]; bisphenol A [PMID 28628672, 29275510, 30903817, 31675489, 33221593, 34186270 and 2 more]; bisphenol F [PMID 34186270]; caffeine [PMID 35688186]; chloropicrin [PMID 26352163, 28476498]; copper(II) oxide [PMID 25470785]; copper(II) sulfate [PMID 19549813]; deguelin [PMID 33512557]; dexamethasone [PMID 28628672].
RPS2 is affected by diazinon [PMID 22964155]; enzyme inhibitor [PMID 23301498]; fenpyroximate [PMID 33512557]; formaldehyde [PMID 18045764]; hydralazine [PMID 17183730]; indometacin [PMID 28628672]; ivermectin [PMID 32959892]; methylisothiazolinone [PMID 31629900]; ozone [PMID 32699268, 32845096]; perfluorononanoic acid [PMID 25812627]; perfluorooctane-1-sulfonic acid [PMID 25812627]; perfluorooctanoic acid [PMID 25812627]; pyrimidifen [PMID 33512557]; ribonucleotide; sodium arsenite [PMID 30528433]; tamibarotene [PMID 15498508]; temozolomide [PMID 31758290]; valproic acid [PMID 17183730]; volatile organic compound [PMID 32699268].
RPS2 is in a complex with G3BP1.